Reactions and enzymes of one metabolic pathway
- 3-oxo-5alpha-steroid 4-dehydrogenase (NADP+) (EC 1.3.1.22) [Homo sapiens SRD5A1, SRD5A2, SRD5A3; Mus musculus Srd5a1, Srd5a2, Srd5a3; Arabidopsis thaliana DET2]: (22S)-22-Hydroxycampest-4-en-3-one + NADPH + H+ <=> 22alpha-Hydroxy-5alpha-campestan-3-one + NADP+
   note: natural substrates
   ids: KEGG R07447; MetaCyc RXN-4229
- no enzyme assigned; steroid DELTA-isomerase (EC 5.3.3.1) [Homo sapiens HSD3B1, HSD3B2; Mus musculus Hsd3b1, Hsd3b2, Hsd3b3, Hsd3b6]: Campesterol <=> Campest-4-en-3beta-ol
   note: enzyme not yet characterized; Putative reaction |CITS: [10398719]|.; natural substrates
   ids: KEGG R07427; MetaCyc RXN-709
- steroid 22S-hydroxylase (EC 1.14.14.178) [Arabidopsis thaliana CYP90B1]: campesterol + dioxygen + reduced [NADPH-hemoprotein reductase] = (22S)-22-hydroxycampesterol + H2O + oxidized [NADPH-hemoprotein reductase]
   note: natural substrates, generic, protein
   ids: MetaCyc RXN-4225
- 3-oxo-5alpha-steroid 4-dehydrogenase (NADP+) (EC 1.3.1.22) [Homo sapiens SRD5A1, SRD5A2, SRD5A3; Mus musculus Srd5a1, Srd5a2, Srd5a3; Arabidopsis thaliana DET2]: campestenone + NADPH = 5alpha-campestan-3-one + NADP+
   note: natural substrates
   ids: KEGG R07429; MetaCyc RXN-711; SABIO-RK 15849; BRENDA BS388290
- 22alpha-hydroxysteroid 23-monooxygenase (EC 1.14.14.147) [Arabidopsis thaliana CYP90C1, CYP90D1]: (22S)-22-hydroxy-5alpha-campestan-3-one + dioxygen + reduced [NADPH-hemoprotein reductase] = 3-dehydro-6-deoxoteasterone + oxidized [NADPH-hemoprotein reductase] + H2O
   note: natural substrates, generic, protein
   ids: MetaCyc RXN-11101
- 22alpha-hydroxysteroid 23-monooxygenase (EC 1.14.14.147) [Arabidopsis thaliana CYP90C1, CYP90D1]: (22S)-22-hydroxy-campest-4-en-3-one + reduced [NADPH-hemoprotein reductase] + dioxygen = (22R,23R)-22,23-dihydroxy-campest-4-en-3-one + oxidized [NADPH-hemoprotein reductase] + H2O
   note: natural substrates, generic, protein
   ids: MetaCyc RXN-11530
- 22alpha-hydroxysteroid 23-monooxygenase (EC 1.14.14.147) [Arabidopsis thaliana CYP90C1, CYP90D1]: 3-epi-6-deoxocathasterone + reduced [NADPH-hemoprotein reductase] + dioxygen = 6-deoxotyphasterol + oxidized [NADPH-hemoprotein reductase] + H2O
   note: natural substrates, generic, protein
   ids: MetaCyc RXN-11531
- 3beta,22alpha-dihydroxysteroid 3-dehydrogenase (EC 1.14.19.79) [Arabidopsis thaliana CYP90A1]: (22S)-22-hydroxycampesterol + dioxygen + reduced [NADPH-hemoprotein reductase] = (22S)-22-hydroxy-campest-4-en-3-one + H2O + oxidized [NADPH-hemoprotein reductase]
   note: natural substrates, generic, protein
   ids: MetaCyc RXN-4226
- brassinolide synthase (EC 1.14.14.180) [Arabidopsis thaliana CYP85A2]: castasterone + reduced [NADPH-hemoprotein reductase] + dioxygen = brassinolide + oxidized [NADPH-hemoprotein reductase] + H2O
   note: natural substrates, generic, protein
   ids: MetaCyc RXN-720
- steroid 22S-hydroxylase (EC 1.14.14.178) [Arabidopsis thaliana CYP90B1]: campestanol + dioxygen + reduced [NADPH-hemoprotein reductase] = 6-deoxocathasterone + H2O + oxidized [NADPH-hemoprotein reductase]
   note: natural substrates, generic, protein
   ids: MetaCyc RXN-773
- 22alpha-hydroxysteroid 23-monooxygenase (EC 1.14.14.147) [Arabidopsis thaliana CYP90C1, CYP90D1]: 6-deoxocathasterone + dioxygen + reduced [NADPH-hemoprotein reductase] = 6-deoxoteasterone + H2O + oxidized [NADPH-hemoprotein reductase]
   note: natural substrates, generic, protein
   ids: MetaCyc RXN-774
- 3beta,22alpha-dihydroxysteroid 3-dehydrogenase (EC 1.14.19.79) [Arabidopsis thaliana CYP90A1]: 6-deoxoteasterone + dioxygen + reduced [NADPH-hemoprotein reductase] = 3-dehydro-6-deoxoteasterone + H2O + oxidized [NADPH-hemoprotein reductase]
   note: natural substrates, generic, protein
   ids: MetaCyc RXN-775
-  (EC 1.14.14.M54): 6-deoxotyphasterol + dioxygen + reduced [NADPH-hemoprotein reductase] = 6-deoxocastasterone + H2O + oxidized [NADPH-hemoprotein reductase]
   note: natural substrates, generic, protein
   ids: MetaCyc RXN-777
- no enzyme assigned: 6-deoxocastasterone + dioxygen + reduced [NADPH-hemoprotein reductase] = 6alpha-hydroxy-6-deoxocastasterone + H2O + oxidized [NADPH-hemoprotein reductase]
   note: natural substrates, generic, protein
   ids: MetaCyc RXN-778
- no enzyme assigned: 6alpha-hydroxy-6-deoxocastasterone + reduced [NADPH-hemoprotein reductase] + dioxygen = castasterone + oxidized [NADPH-hemoprotein reductase] + H2O
   note: natural substrates, generic, protein
   ids: MetaCyc RXN-779
-  (EC 1.1.99.M2): 3-epi-6-deoxocathasterone + oxidized electron carrier = reduced two electron carrier + (22S)-22-hydroxy-5alpha-campestan-3-one
   note: natural substrates, generic
   ids: MetaCyc RXN-11532
-  (EC 1.1): campestanol + oxidized electron carrier = (5alpha)-campestan-3-one + reduced two electron carrier
   note: natural substrates, generic
   ids: MetaCyc RXN-712
-  (EC 1.1.99.M2): 6-deoxotyphasterol + oxidized electron carrier = 3-dehydro-6-deoxoteasterone + reduced two electron carrier
   note: natural substrates, generic
   ids: MetaCyc RXN-776
- no enzyme assigned; 3alpha-hydroxysteroid 3-dehydrogenase (EC 1.1.1.357) [Homo sapiens AKR1C1, AKR1C2, AKR1C3, AKR1C4]: Campest-4-en-3beta-ol + NAD+ <=> Campest-4-en-3-one + NADH + H+
   note: enzyme not yet characterized; Putative reaction |CITS: [10398719]|.; natural substrates
   ids: KEGG R07428; MetaCyc RXN-710
- 3-oxo-5alpha-steroid 4-dehydrogenase (NADP+) (EC 1.3.1.22) [Homo sapiens SRD5A1, SRD5A2, SRD5A3; Mus musculus Srd5a1, Srd5a2, Srd5a3; Arabidopsis thaliana DET2]: 3-dehydro-6-deoxoteasterone + NADP+ = (22R,23R)-22,23-dihydroxy-campest-4-en-3-one + NADPH + H+
   note: natural substrates
   ids: MetaCyc RXN-11534
Gene names in square brackets are Swiss-Prot proteins with that EC number.

Pathway: brassinolide biosynthesis II (MetaCyc pathway; reactions matched in BKMS-react)